Pathway: protoporphyrin-IX biosynthesis
Organism: Chlamydia trachomatis serovar A (strain ATCC VR-571B / DSM 19440 / HAR-13)

Class: Porphyrin-containing compound metabolism

Sub-pathway: 5-aminolevulinate from L-glutamyl-tRNA(Glu)
Step 1 of 2: Glutamyl-tRNA reductase, gene hemA (CTA_0719), UniProt Q3KL32, EC 1.2.1.70
  (S)-4-amino-5-oxopentanoate + tRNA(Glu) + NADP(+) = L-glutamyl-tRNA(Glu) + NADPH + H(+) [RHEA:12344]
  Function: Catalyzes the NADPH-dependent reduction of glutamyl-tRNA(Glu) to glutamate 1-semialdehyde (GSA).
  Evidence for the pathway: by sequence model
Step 2 of 2: Glutamate-1-semialdehyde 2,1-aminomutase, gene hemL (CTA_0230), UniProt Q3KMF2, EC 5.4.3.8
  (S)-4-amino-5-oxopentanoate = 5-aminolevulinate [RHEA:14265]
  Cofactors: pyridoxal 5'-phosphate
  Location: Cytoplasm
  Evidence for the pathway: by sequence model

Sub-pathway: coproporphyrinogen-III from 5-aminolevulinate
Step 4 of 4: Uroporphyrinogen decarboxylase, gene hemE (CTA_0813), UniProt Q3KKU6, EC 4.1.1.37
  uroporphyrinogen III + 4 H(+) = coproporphyrinogen III + 4 CO2 [RHEA:19865]
  Location: Cytoplasm
  Function: Catalyzes the decarboxylation of four acetate groups of uroporphyrinogen-III to yield coproporphyrinogen-III.
  Evidence for the pathway: by sequence model
